Linoleate biosynthesis
Organism: Arabidopsis thaliana. WikiPathways WP1996.
Classified as: classic metabolic pathway

Interactions (the order is not curated; it follows the arrows of the diagram):
1. Oleate + ATP + coenzyme-A leads to oleoyl-CoA + AMP + Diphosphate + H⁺ (catalysed by Long-chain-fatty-acid-CoA ligase)
2. oleoyl-CoA leads to Substrate (catalysed by GeneProduct)
3. Substrate leads to Product (catalysed by Catalyst)

Also drawn, without a connecting line: AT4G23850 (LACS4); AT4G111030; AT1G64400 (LACS3)

Genes and proteins (3): AT4G111030, LACS4, LACS3

Metabolites: Product, oleoyl-CoA (CAS 1716-06-9), Diphosphate (CAS 2466-09-3), Substrate, ATP (CAS 56-65-5), AMP (CAS 61-19-8), Oleate (CAS 112-80-1), H⁺ (CAS 12408-02-5), coenzyme-A (CAS 85-61-0)